Curated chemical-gene interactions, Comparative Toxicogenomics Database
Organism: Homo sapiens

The compound binds to protein:
- PPARA, PPARD, PPARG, RXRA, RXRB, RXRG (PMID 23843199)

The compound analog binds to protein:
- ESR1, PGR (PMID 14579009)

The compound results in increased degradation of protein:
- ESR1, ESR2 (PMID 14702340)

The compound analog results in decreased methylation of gene:
- IGF2, PPARA (PMID 29513082)

The compound results in increased expression of mRNA:
- CYP3A4 (PMID 15650019)

The compound results in increased expression of protein:
- CYP3A4 (PMID 15650019)

The compound results in increased activity of protein:
- NR1I2 (PMID 15650019)

Interactions in context:
- the compound inhibits the reaction [Dihydrotestosterone metabolite binds to and results in increased activity of AR protein] (PMID 15840436)
- [CYP2C9 protein polymorphism results in increased metabolism of mono-(2-ethylhexyl)phthalate] which results in increased chemical synthesis of the compound (PMID 23545481)
- [CYP3A4 protein results in increased metabolism of mono-(2-ethylhexyl)phthalate] which results in increased chemical synthesis of the compound (PMID 22186153, 23545481)
- the compound analog inhibits the reaction [Estradiol binds to ESR1 protein] (PMID 14579009)
- the compound binds to and results in increased activity of ESR1 protein (PMID 15840436)
- Tamoxifen inhibits the reaction [the compound metabolite binds to and results in increased activity of ESR1 protein] (PMID 15840436)
- the compound metabolite binds to and results in decreased activity of ESR2 protein (PMID 15840436)
- [Copper binds to the compound binds to 1,10-phenanthroline] which results in increased expression of H2AX protein modified form (PMID 22659117)
- [Copper binds to the compound binds to 2,2'-Dipyridyl] which results in increased expression of H2AX protein modified form (PMID 22659117)
- the compound promotes the reaction [NR1I2 protein binds to MED1 protein] (PMID 15650019)
- the compound promotes the reaction [NR1I2 protein binds to NCOA1 protein] (PMID 15650019)
- the compound analog inhibits the reaction [Progesterone binds to PGR protein] (PMID 14579009)

Effects on cell and tissue processes:
- the compound results in decreased cognition, in Brain (PMID 20194078)
- the compound affects developmental growth, in Body Regions (PMID 25850106)
- [Copper binds to the compound binds to 1,10-phenanthroline] which results in increased positive regulation of cell death, in MCF-7 Cells (PMID 22659117)
- [Copper binds to the compound binds to 1,10-phenanthroline] which results in increased positive regulation of cell death, in Prostate, Cell Line, Tumor (PMID 22659117)
- [Copper binds to the compound binds to 1,10-phenanthroline] which results in increased positive regulation of cell death, in Ovary, Cell Line, Tumor (PMID 22659117)
- [Copper binds to the compound binds to 1,10-phenanthroline] which results in increased positive regulation of cell death, in HT29 Cells (PMID 22659117)
- [Copper binds to the compound binds to 2,2'-Dipyridyl] which results in increased positive regulation of cell death, in MCF-7 Cells (PMID 22659117)
- [Copper binds to the compound binds to 2,2'-Dipyridyl] which results in increased positive regulation of cell death, in Prostate, Cell Line, Tumor (PMID 22659117)
- [Copper binds to the compound binds to 2,2'-Dipyridyl] which results in increased positive regulation of cell death, in Ovary, Cell Line, Tumor (PMID 22659117)
- [Copper binds to the compound binds to 2,2'-Dipyridyl] which results in increased positive regulation of cell death, in HT29 Cells (PMID 22659117)
- the compound results in increased positive regulation of cell death, in THP-1 Cells (PMID 29540657)
- [Copper binds to the compound binds to 1,10-phenanthroline] which results in increased positive regulation of reactive oxygen species biosynthetic process, in Ovary, Cell Line, Tumor (PMID 22659117)
- [Copper binds to the compound binds to 2,2'-Dipyridyl] which results in increased positive regulation of reactive oxygen species biosynthetic process, in Ovary, Cell Line, Tumor (PMID 22659117)
- the compound affects regulation of blood pressure, in Cardiovascular System (PMID 25850106)
- the compound results in decreased respiratory system process, in Lung (PMID 15064163)
- the compound affects thyroid hormone metabolic process, in Plasma (PMID 27152641)

Compound: phthalic acid (MeSH C032279)
